MNXR199879: reaction in the MetaNetX namespace

Reaction: a holo [AntD polyketide synthase] (MNXM1562701) + a C8-hydroxy antimycin (MNXM1562736) = antimycin intermediate 4-[AntD polyketide synthase] (MNXM1562929)
Not balanced or not checked.
Compounds:
- a holo [AntD polyketide synthase] (MNXM1562701; metacycM:AntD-PKS), C14H25N3O8PS*2, charge -1, SMILES [*]N[C@@H](COP(=O)([O-])OCC(C)(C)[C@@H](O)C(=O)NCCC(=O)NCCS)C([*])=O
- a C8-hydroxy antimycin (MNXM1562736; metacycM:C8-Hydroxy-Antimycins), C17H19N2O8*, charge 0, SMILES [*][C@H]1C(=O)O[C@H](C)[C@H](NC(=O)C2=C(O)C(NC=O)=CC=C2)C(=O)O[C@@H](C)C1O
- antimycin intermediate 4-[AntD polyketide synthase] (MNXM1562929; metacycM:Intermediate-4-AntD), C31H44N5O16PS*3, charge -1, SMILES [*]N[C@@H](COP(=O)([O-])OCC(C)(C)[C@@H](O)C(=O)NCCC(=O)NCCSC(=O)[C@H]([*])[C@@H](O)[C@H](C)OC(=O)[C@@H](NC(=O)C1=CC=CC(NC=O)=C1O)[C@@H](C)O)C([*])=O

The same reaction in each source database:
- MetaCyc RXN-23207: antimycin intermediate 4-[AntD polyketide synthase] => a C8-hydroxy antimycin + a holo [AntD polyketide synthase]
